Organism: Escherichia coli K-12 MG1655
EC: 4.2.1.42
General function: Involved in hydro-lyase activity
Specific function: D-galactarate = 5-dehydro-4-deoxy-D-glucarate + H(2)O

Pathways
superpathway of D-glucarate and D-galactarate degradation (PW000795); Ascorbate and aldarate metabolism (ec00053)

Metabolites
5-Dehydro-4-deoxy-D-glucarate; 5-dehydro-4-deoxy-D-glucarate(2−); Galactaric acid; Water

Gene Ontology
Function: carbon-oxygen lyase activity; catalytic activity; hydro-lyase activity; lyase activity

References
PMID 2407727, PMID 9278503, PMID 16738553, PMID 9772162, PMID 10762278

Protein: D-galactarate dehydratase (garD, b3128, UniProt P39829); also called GalcD